MNXR106329: Utilized transport

Reaction: diphosphate [side 1] + phosphate [side 2] = diphosphate [side 2] + phosphate [side 1]
Mass and charge balanced. Transport between compartments.
Compounds:
- diphosphate (MNXM11; chebi:33019), HO7P2, charge -3, SMILES [H]OP(=O)([O-])OP(=O)([O-])[O-]
- phosphate (MNXM9; chebi:43474), HO4P, charge -2, SMILES [H]OP(=O)([O-])[O-]

The same reaction in each source database:
- BiGG r2521 (Utilized transport): Phosphate [cytosol] + Diphosphate [endoplasmic reticulum] = Diphosphate [cytosol] + Phosphate [endoplasmic reticulum]
- VMH r2521: Diphosphate [cytosol] + hydrogenphosphate [endoplasmic reticulum] => hydrogenphosphate [cytosol] + Diphosphate [endoplasmic reticulum]
